alpha-L-Arabinose (cpd01698) in ModelSEED biochemistry

formula C5H10O5, charge 0, mass 150.0; SMILES OC[C@@H]1O[C@@H](O)[C@H](O)[C@H]1O; InChIKey HMFHBZSHGGEWLO-QMKXCQHVSA-N

Synonyms: alpha-L-arabinofuranose

KEGG C02604; MetaCyc CPD-12045

Formed in:
- NAD + L-Lyxitol <=> NADH + H+ + alpha-L-Arabinose (rxn15239, EC 1.1.1.21)
- NADP + L-Lyxitol <=> NADPH + H+ + alpha-L-Arabinose (rxn15241, EC 1.1.1.21)
- H2O + beta-L-Arabinoside <=> Alcohol + alpha-L-Arabinose (rxn15243, EC 3.2.1.88)
- H2O => alpha-L-Arabinose (rxn15247, EC 3.2.1.55)
- H2O + 1-5-L-Arabinooligosaccharides <=> alpha-L-Arabinose (rxn17972, EC 3.2.1.55)
- H2O [inside] + ATP [inside] + alpha-L-Arabinose [outside] => ADP [inside] + Phosphate [inside] + H+ [inside] + alpha-L-Arabinose [inside] (rxn18391, EC 3.6.3.17)
- H2O + p-nitrophenyl-alpha-L-arabinofuranoside <=> PNP + alpha-L-Arabinose (rxn41076, EC 3.2.1.55)
- H2O + Branched-L-arabinans <=> alpha-L-Arabinose + Alpha-1-3-Branched-Arabinans (rxn42699)
- H2O + Alpha-1-3-Branched-Arabinans <=> alpha-L-Arabinose + 1-5-L-Arabinooligosaccharides (rxn45569)
- 1-5-L-Arabinooligosaccharides <=> alpha-L-Arabinose (rxn46038)
Consumed in:
- ATP + alpha-L-Arabinose <=> ADP + H+ + beta-L-Arabinose 1-phosphate (rxn15235, EC 2.7.1.46)
- NAD + alpha-L-Arabinose <=> NADH + H+ + L-Arabinono-1,4-lactone (rxn15237, EC 1.1.1.46)
- alpha-L-Arabinose <=> L-Ribulose (rxn15245, EC 5.3.1.4)
- NADP + alpha-L-Arabinose <=> NADPH + H+ + L-Arabinono-1,4-lactone (rxn37370, EC 1.1.1.46)